melanocortin 4 receptor
KEGG ortholog K04202
Symbol: MC4R

Pathways:
* Neuroactive ligand-receptor interaction (map04080)
* Hormone signaling (map04081)
* Neuroactive ligand signaling (map04082)
* map04900 (map04900)

Diseases:
* Genetic obesity (H02106)

Functional classification:
* KEGG Orthology (KO) > Brite Hierarchies > Protein families: signaling and cellular processes > G protein-coupled receptors
* G protein-coupled receptors > Rhodopsin family > Peptide > Melanocortin

Genes in model organisms:
* Homo sapiens (human): MC4R
* Mus musculus (house mouse): Mc4r
* Rattus norvegicus (rat): Mc4r
* Danio rerio (zebrafish): mc4r

Cross-references:
* GO: 0004977
* TC: 9.A.14.2.3

References:
* Gantz I et al. Molecular cloning, expression, and gene localization of a fourth melanocortin receptor. J Biol Chem 268:15174-9 (1993) PMID:8392067
